hsa-miR-4731-5p
Homo sapiens, miRTarBase

Content: experimentally tested microRNA to target interactions; genes are those of the organism named

Repressed targets with strong evidence (2):
- PAICS (phosphoribosylaminoimidazole carboxylase and phosphoribosylaminoimidazolesuccinocarboxamide synthase): Luciferase reporter assay, Western blotting, Microarray (site aaaACUGGCAUUACUGACUCCCAGCu); PMID 35379785
- RPLP0 (ribosomal protein lateral stalk subunit P0): Luciferase reporter assay, Western blotting, qRT-PCR (site ggCUGGU--CAUCCAGCAGGu); PMID 35342398

Weak evidence from HITS-CLIP, PMID 19536157 (8):
- PARVB (parvin beta)
- MAPKAPK5 (MAPK activated protein kinase 5)
- VDR (vitamin D receptor)
- GOLGA2 (golgin A2)
- BHLHA15 (basic helix-loop-helix family member a15)
- GRIK3 (glutamate ionotropic receptor kainate type subunit 3)
- CDIPT (CDP-diacylglycerol--inositol 3-phosphatidyltransferase)
- MVK (mevalonate kinase)

Weak evidence from HITS-CLIP, PMID 21572407 (1):
PCNX2

Weak evidence from HITS-CLIP, PMID 22927820 (4):
- SLC35F6 (solute carrier family 35 member F6)
- HAS2 (hyaluronan synthase 2)
- LIAS (lipoic acid synthetase)
- MTMR9 (myotubularin related protein 9)

Weak evidence from HITS-CLIP, PMID 23313552 (134):
- NUGGC (nuclear GTPase, germinal center associated)
- PARD3 (par-3 family cell polarity regulator)
- RNF19B (ring finger protein 19B)
- THEM4 (thioesterase superfamily member 4)
- ZBTB46 (zinc finger and BTB domain containing 46)
- LMBR1L (limb development membrane protein 1 like)
- APEX2 (apurinic/apyrimidinic endodeoxyribonuclease 2)
- METTL8 (methyltransferase 8, tRNA N3-cytidine)
- XTBD1 (XRN2 binding domain containing 1)
- MANEAL (mannosidase endo-alpha like)
- UBOX5 (U-box domain containing 5)
- ANKS4B (ankyrin repeat and sterile alpha motif domain containing 4B)
- SGTB (small glutamine rich tetratricopeptide repeat co-chaperone beta)
- AGMAT (agmatinase (putative))
- TRIOBP (TRIO and F-actin binding protein)
- ZNF578 (zinc finger protein 578)
- TRIM58 (tripartite motif containing 58)
- H2BC11 (H2B clustered histone 11)
- CD28 (CD28 molecule)
- RNF115 (ring finger protein 115)
- RFK (riboflavin kinase)
- FAAP24 (FA core complex associated protein 24)
- GTF2IRD2B (GTF2I repeat domain containing 2B)
- SH3BP5 (SH3 domain binding protein 5)
- ABCG8 (ATP binding cassette subfamily G member 8)
- GNB5 (G protein subunit beta 5)
- CCL5 (C-C motif chemokine ligand 5)
- WWC1 (WW and C2 domain containing 1)
- RPL14 (ribosomal protein L14)
- SPEM1 (spermatid maturation 1)
- C1orf50 (chromosome 1 open reading frame 50)
- KCND3 (potassium voltage-gated channel subfamily D member 3)
- CPT1A (carnitine palmitoyltransferase 1A)
- MYPN (myopalladin)
- DDI2 (DDI proteasomal shuttling factor 2)
- GABPB1 (GA binding protein transcription factor subunit beta 1)
- RBM41 (RNA binding motif protein 41)
- GPR137B (G protein-coupled receptor 137B)
- KLHL27 (kelch like family member 27)
- SLC6A4 (solute carrier family 6 member 4)
- UBE2V2 (ubiquitin conjugating enzyme E2 V2)
- MSRB2 (methionine sulfoxide reductase B2)
- PDE4C (phosphodiesterase 4C)
- MRPL37 (mitochondrial ribosomal protein L37)
- MOB3A (MOB kinase activator 3A)
- MYLK3 (myosin light chain kinase 3)
- SF3B3 (splicing factor 3b subunit 3)
- PLAA (phospholipase A2 activating protein)
- ZBTB25 (zinc finger and BTB domain containing 25)
- ZNF347 (zinc finger protein 347)
- CXorf38 (chromosome X open reading frame 38)
- CRIPT (CXXC repeat containing interactor of PDZ3 domain)
- RABGAP1L (RAB GTPase activating protein 1 like)
- MRI1 (methylthioribose-1-phosphate isomerase 1)
- MTRFR (mitochondrial translation release factor in rescue)
- CCDC125 (coiled-coil domain containing 125)
- VPS53 (VPS53 subunit of GARP complex)
- FOXRED2 (FAD dependent oxidoreductase domain containing 2)
- DNAJB13 (DnaJ heat shock protein family (Hsp40) member B13)
- GPRIN3 (GPRIN family member 3)
- SANBR (SANT and BTB domain regulator of CSR)
- PTGIS (prostaglandin I2 synthase)
- ADO (2-aminoethanethiol dioxygenase)
- BHMT2 (betaine--homocysteine S-methyltransferase 2)
- ZNF7 (zinc finger protein 7)
- KIAA1549 (KIAA1549)
- PRXL2A (peroxiredoxin like 2A)
- PTPN4 (protein tyrosine phosphatase non-receptor type 4)
- PDHB (pyruvate dehydrogenase E1 subunit beta)
- GTF2H3 (general transcription factor IIH subunit 3)
- F2RL1 (F2R like trypsin receptor 1)
- DRAXIN (dorsal inhibitory axon guidance protein)
- ZNF665 (zinc finger protein 665)
- ACOT9 (acyl-CoA thioesterase 9)
- HS3ST1 (heparan sulfate-glucosamine 3-sulfotransferase 1)
- TMEM127 (transmembrane protein 127)
- GTF2IRD2 (GTF2I repeat domain containing 2)
- NFATC2IP (nuclear factor of activated T cells 2 interacting protein)
- ZNF446 (zinc finger protein 446)
- STX4 (syntaxin 4)
- LRIF1 (ligand dependent nuclear receptor interacting factor 1)
- ATP1B3 (ATPase Na+/K+ transporting subunit beta 3)
- MAN2B2 (mannosidase alpha class 2B member 2)
- SLC43A3 (solute carrier family 43 member 3)
- DCTN5 (dynactin subunit 5)
- MBD1 (methyl-CpG binding domain protein 1)
- IRAK4 (interleukin 1 receptor associated kinase 4)
- CEP104 (centrosomal protein 104)
- MYADM (myeloid associated differentiation marker)
- CFAP68 (cilia and flagella associated protein 68)
- LDHD (lactate dehydrogenase D)
- SYNPO2L (synaptopodin 2 like)
- TIPE1 (TNF alpha induced protein 8 like 1)
- KCNK6 (potassium two pore domain channel subfamily K member 6)
- ORAI2 (ORAI calcium release-activated calcium modulator 2)
- SLC7A11 (solute carrier family 7 member 11)
- POLM (DNA polymerase mu)
- TXK (TXK tyrosine kinase)
- PIGO (phosphatidylinositol glycan anchor biosynthesis class O)
- CCS (copper chaperone for superoxide dismutase)
- TENT4B (terminal nucleotidyltransferase 4B)
- USP15 (ubiquitin specific peptidase 15)
- DCAF16 (DDB1 and CUL4 associated factor 16)
- EIF2B2 (eukaryotic translation initiation factor 2B subunit beta)
- IFIT3 (interferon induced protein with tetratricopeptide repeats 3)
- HOOK3 (hook microtubule tethering protein 3)
- DNAJB4 (DnaJ heat shock protein family (Hsp40) member B4)
- TNIP3 (TNFAIP3 interacting protein 3)
- CCDC198 (coiled-coil domain containing 198)
- SERINC1 (serine incorporator 1)
- GEMIN8 (gem nuclear organelle associated protein 8)
- ASB16 (ankyrin repeat and SOCS box containing 16)
- ISCA2 (iron-sulfur cluster assembly 2)
- LRRD1 (leucine rich repeats and death domain containing 1)
- TIMM10 (translocase of inner mitochondrial membrane 10)
- TRAF3IP2 (TRAF3 interacting protein 2)
- TLR7 (toll like receptor 7)
- C14orf119 (chromosome 14 open reading frame 119)
- SLC25A33 (solute carrier family 25 member 33)
- LINC00598 (long independently transcribed non-coding RNA 598)
- BKGD (beta-keto-L-gulonate decarboxylase)
- SLC35F5 (solute carrier family 35 member F5)
- TSPAN6 (tetraspanin 6)
- SUGP1 (SURP and G-patch domain containing 1)
- OCIAD1 (OCIA domain containing 1)
- GK5 (glycerol kinase 5)
- GDF5-AS1 (GDF5 antisense RNA 1)
- ZMAT3 (zinc finger matrin-type 3)
- HIP1 (huntingtin interacting protein 1)
- DNAL1 (dynein axonemal light chain 1)
- LY6G5B (lymphocyte antigen 6 family member G5B)
- RTN2 (reticulon 2)
- ESR2 (estrogen receptor 2)
- ABHD18 (abhydrolase domain containing 18)

Weak evidence from HITS-CLIP, PMID 23706177 (6):
- ABI2 (abl interactor 2)
- N4BP2L2 (NEDD4 binding protein 2 like 2)
- RAB42 (RAB42, member RAS oncogene family)
- RMND1 (required for meiotic nuclear division 1 homolog)
- WDR73 (WD repeat domain 73)
- ZNF785 (zinc finger protein 785)

Weak evidence from HITS-CLIP, PMID 23824327 (27):
ATL3, BBS1, CBX5, CHCHD5, CHST6, CYB5A, CYP27C1, FFAR4, GATAD1, IL17REL, IMP4, LNPK, LRG1, LRTOMT, LSM3, MFSD2A, MOB1B, PAK4, PNPLA3, PNRC1, POLR3F, SEC14L4, SHISA2, TENT5B, WDR12,
WDR53, ZNF48

Weak evidence from HITS-CLIP, PMID 24906430 (1):
- MYH9 (myosin heavy chain 9)

Weak evidence from HITS-CLIP, PMID 27418678 (8):
C17orf75, CAPZA2, DCPH1, DNAAF10, LRRC58, MPPE1, MRPS10, SP2

Weak evidence from HITS-CLIP, PMID 28735896 (1):
- PATZ1 (POZ/BTB and AT hook containing zinc finger 1)

Weak evidence from PAR-CLIP, PMID 20371350 (12):
MIDN, RAP1GAP2, CACNA1C, DMRT2, RUNX3, YKT6, CDT1, PPFIA4, ZBED3, ZNF670, TGOLN2, NIBAN2

Weak evidence from PAR-CLIP, PMID 21572407 (8):
- BTF3L4 (basic transcription factor 3 like 4)
- F2RL3 (F2R like thrombin or trypsin receptor 3)
- HSPA4L (heat shock protein family A (Hsp70) member 4 like)
- MYO1C (myosin IC)
- SAMD8 (sterile alpha motif domain containing 8)
- TMEM245 (transmembrane protein 245)
- YOD1 (YOD1 deubiquitinase)
- ZFAND3 (zinc finger AN1-type containing 3)

Weak evidence from PAR-CLIP, PMID 22012620 (1):
- MAP2K2 (mitogen-activated protein kinase kinase 2)

Weak evidence from PAR-CLIP, PMID 22100165 (8):
ACP3 CHD7 EMC1 HRH1 PDE6D RGS6 SLC10A3 THSD4

Weak evidence from PAR-CLIP, PMID 23446348 (83):
- AGO3 (argonaute RISC catalytic component 3)
- ARLN (allregulin)
- ASH2L (ASH2 like, histone lysine methyltransferase complex subunit)
- BCAS4 (breast carcinoma amplified sequence 4)
- BCL2L2 (BCL2 like 2)
- BMP8B (bone morphogenetic protein 8b)
- C1orf220 (chromosome 1 putative open reading frame 220)
- CALCOCO2 (calcium binding and coiled-coil domain 2)
- CASP16P (caspase 16, pseudogene)
- CAVIN1 (caveolae associated protein 1)
- CCDC30 (coiled-coil domain containing 30)
- CEP72 (centrosomal protein 72)
- CNKSR3 (CNKSR family member 3)
- COX19 (cytochrome c oxidase assembly factor COX19)
- CRCP (CGRP receptor component)
- CREB1 (cAMP responsive element binding protein 1)
- CRISPLD2 (cysteine rich secretory protein LCCL domain containing 2)
- CYCS (cytochrome c, somatic)
- DCTN6 (dynactin subunit 6)
- DIS3L (DIS3 like exosome 3'-5' exoribonuclease)
- DNAJC10 (DnaJ heat shock protein family (Hsp40) member C10)
- EFCAB11 (EF-hand calcium binding domain 11)
- FANCA (FA complementation group A)
- FOXK1 (forkhead box K1)
- FXYD5 (FXYD domain containing ion transport regulator 5)
- GGA2 (golgi associated, gamma adaptin ear containing, ARF binding protein 2)
- GIGYF1 (GRB10 interacting GYF protein 1)
- GPR155 (G protein-coupled receptor 155)
- HMGB1 (high mobility group box 1)
- HSPE1-MOB4 (HSPE1-MOB4 readthrough)
- HYPK (huntingtin interacting protein K)
- ISY1 (ISY1 spliceosome associated protein)
- KCNA7 (potassium voltage-gated channel subfamily A member 7)
- KCNMB1 (potassium calcium-activated channel subfamily M regulatory beta subunit 1)
- KHSRP (KH-type splicing regulatory protein)
- KIF6 (kinesin family member 6)
- LEAP2 (liver enriched antimicrobial peptide 2)
- MAPK13 (mitogen-activated protein kinase 13)
- MED18 (mediator complex subunit 18)
- MFN1 (mitofusin 1)
- MOB4 (MOB family member 4, phocein)
- NEK8 (NIMA related kinase 8)
- NKAP (NFKB activating protein)
- NR2F6 (nuclear receptor subfamily 2 group F member 6)
- NUP50 (nucleoporin 50)
- ODF2L (outer dense fiber of sperm tails 2 like)
- PLA2G12A (phospholipase A2 group XIIA)
- PLPBP (pyridoxal phosphate binding protein)
- POLR3A (RNA polymerase III subunit A)
- PRIM1 (DNA primase subunit 1)
- QRFPR (pyroglutamylated RFamide peptide receptor)
- RAB4A (RAB4A, member RAS oncogene family)
- RBM28 (RNA binding motif protein 28)
- RESF1 (retroelement silencing factor 1)
- RPL4 (ribosomal protein L4)
- SAV1 (salvador family WW domain containing protein 1)
- SBNO1 (strawberry notch homolog 1)
- SDHAF1 (succinate dehydrogenase complex assembly factor 1)
- SERF2 (small EDRK-rich factor 2)
- SLC25A15 (solute carrier family 25 member 15)
- SLC27A4 (solute carrier family 27 member 4)
- SLC28A1 (solute carrier family 28 member 1)
- SLC30A2 (solute carrier family 30 member 2)
- SOCS5 (suppressor of cytokine signaling 5)
- SPHAR
- SPRING1 (SREBF pathway regulator in golgi 1)
- STX17 (syntaxin 17)
- SYTL3 (synaptotagmin like 3)
- TAOK1 (TAO kinase 1)
- TCF23 (transcription factor 23)
- TMEM134 (transmembrane protein 134)
- TNRC6B (trinucleotide repeat containing adaptor 6B)
- TSLIG2 (tRNA splicing ligase complex subunit 2)
- TTF2 (transcription termination factor 2)
- TTLL12 (tubulin tyrosine ligase like 12)
- UBXN2A (UBX domain protein 2A)
- WSB1 (WD repeat and SOCS box containing 1)
- YIPF4 (Yip1 domain family member 4)
- ZNF321P (zinc finger protein 321, pseudogene)
- ZNF460 (zinc finger protein 460)
- ZNF491 (zinc finger protein 491)
- ZNF682 (zinc finger protein 682)
- ZNF708 (zinc finger protein 708)

Weak evidence from PAR-CLIP, PMID 23592263 (26):
- ARL8A (ARF like GTPase 8A)
- CABP4 (calcium binding protein 4)
- CCDC86 (coiled-coil domain containing 86)
- CCND1 (cyclin D1)
- CD4 (CD4 molecule)
- FAM43A (family with sequence similarity 43 member A)
- IGDCC3 (immunoglobulin superfamily DCC subclass member 3)
- ILK (integrin linked kinase)
- METTL6 (methyltransferase 6, tRNA N3-cytidine)
- MRPL12 (mitochondrial ribosomal protein L12)
- NFIC (nuclear factor I C)
- PER3 (period circadian regulator 3)
- PEX6 (peroxisomal biogenesis factor 6)
- PNMA8B (PNMA family member 8B)
- PSMD3 (proteasome 26S subunit, non-ATPase 3)
- RAB5B (RAB5B, member RAS oncogene family)
- RNF126 (ring finger protein 126)
- RTBDN (retbindin)
- SEC22C (SEC22 homolog C, vesicle trafficking protein)
- SPATA6 (spermatogenesis associated 6)
- ST7L (suppression of tumorigenicity 7 like)
- THRA (thyroid hormone receptor alpha)
- TMEM43 (transmembrane protein 43)
- VPS37B (VPS37B subunit of ESCRT-I)
- WNT3 (Wnt family member 3)
- WWP2 (WW domain containing E3 ubiquitin protein ligase 2)

Weak evidence from PAR-CLIP, PMID 24398324 (1):
NCOA3

Weak evidence from PAR-CLIP, PMID 26701625 (33):
ACVRL1, VPS35, PKM, NR1H2, MLLT1, HS6ST1, CLU, CDKN1A, ARL2, MID1IP1, FSCN1, CENPO, RGP1, FOXJ2, KCNH2, SLC7A1, GALNT10, CBX6, SBF1, AMH, SYNJ2BP, ZC3H7B, NTSR1, R3HDM4, NECTIN1,
TFAP4, CDK2, CHERP, TUBB4A, NR6A1, NACC1, REXO1, NCKAP5L

Weak evidence from PAR-CLIP, PMID 27292025 (12):
- HCFC1 (host cell factor C1)
- SLC12A6 (solute carrier family 12 member 6)
- MDK (midkine)
- DPP9 (dipeptidyl peptidase 9)
- KDM6B (lysine demethylase 6B)
- TRIM65 (tripartite motif containing 65)
- TLN1 (talin 1)
- STRIP2 (striatin interacting protein 2)
- PROSER3 (proline and serine rich 3)
- ADD1 (adducin 1)
- NEURL1 (neuralized E3 ubiquitin protein ligase 1)
- GPRC5B (G protein-coupled receptor class C group 5 member B)
